2-chloro-5-nitrobenzanilide
Bos taurus, Comparative Toxicogenomics Database, MeSH C457499

Interactions in context:
- 2-chloro-5-nitrobenzanilide inhibits the reaction [Rosiglitazone inhibits the reaction [lipopolysaccharide, Escherichia coli O111 B4 results in increased expression of TNF protein]] (PMID 21798687)
